Curated chemical-gene interactions, Comparative Toxicogenomics Database
Organism: organism not stated

Interactions in context:
- GPR55 protein affects the susceptibility to the compound (PMID 22759743)
- the compound binds to and results in increased activity of GPR55 protein (PMID 22759743)

Compound: O-1602 compound (MeSH C568537)
